Ortholog: U3 small nucleolar RNA-associated protein 5
KEGG ortholog K14546
Symbol: UTP5, WDR43

[Pathways]
- Ribosome biogenesis in eukaryotes (map03008)

[Functional classification]
- KEGG Orthology (KO) > Brite Hierarchies > Protein families: genetic information processing > Ribosome biogenesis
- Ribosome biogenesis > Eukaryotic type > 90S particles > U3 small nucleolar RNA-associated proteins

[Genes in model organisms]
- Homo sapiens (human): WDR43
- Mus musculus (house mouse): Wdr43
- Drosophila melanogaster (fruit fly): CG30349
- Saccharomyces cerevisiae (budding yeast): UTP5
- Arabidopsis thaliana (thale cress): AT1G15420, AT5G11240
- Rattus norvegicus (rat): Wdr43
- Danio rerio (zebrafish): wdr43
- Schizosaccharomyces pombe (fission yeast): utp502, utp5
- Oryza sativa japonica (Japanese rice): 4326248, 4332567, 4352882

[References]
- Dragon F et al. A large nucleolar U3 ribonucleoprotein required for 18S ribosomal RNA biogenesis. Nature 417:967-70 (2002) doi:10.1038/nature00769
- Prieto JL and McStay B. Recruitment of factors linking transcription and processing of pre-rRNA to NOR chromatin is UBF-dependent and occurs independent of transcription in human cells. Genes Dev 21:2041-54 (2007) doi:10.1101/gad.436707
